EC 3.1.1.3: triacylglycerol lipase (BRENDA) (part 2 of 23)
Reaction: triacylglycerol + H2O = diacylglycerol + a carboxylate
Temperature optimum in Pseudomonas aeruginosa: 55 °C (strain MB5001) [Sharma 2001]; 20 °C (assay at) [Jaeger 1992]; 40 °C (extracellular enzyme) [Finkelstein 1970]; 35 °C [Ogino 2004]; 30 °C (assay at) [Ogino 2007, Singh 2007, Fujii 2005]; 70 °C [Karadzic 2006]; 45 °C (extracellular isozyme 1) [Saeed 2005]; 50 °C (extracellular isozyme 2) [Saeed 2005]; 40 °C (free enzyme) [Gaur 2008a]; 45 °C (immobilied enzyme) [Gaur 2008a]; 40 °C [Gaur 2008b]
Temperature range in Pseudomonas aeruginosa: 30-50 °C (almost no activity above 50°C) [Ogino 2004]; 30-90 °C [Karadzic 2006]; 25-90 °C [Saeed 2005]; 25-50 °C [Gaur 2008a]
pI in Pseudomonas aeruginosa: 7.3-7.4 (strain F-111) [Sharma 2001]; 5.7 (isoelectric focusing) [Jaeger 1992]; 4.9 [Gilbert 1991]; 5.5 (isoelectric focusing) [Singh 2007]
pH stability in Pseudomonas aeruginosa: 5-8 (stable) [Ogino 2004]; 4-11.5 (stable) [Karadzic 2006]; 6 (30°C, 48 h, purified enzyme, loss of 33% activity) [Singh 2007]; 7-9 (30°C, 48 h, purified enzyme, completely stable) [Singh 2007]; 10 (30°C, 3 h, purified enzyme, loss of 50% activity) [Singh 2007]; 6-8.5 [Gaur 2008b]
Thermal stability in Pseudomonas aeruginosa: thermostable [Sharma 2001]; 20-55 °C (purified enzyme, stable for over 30 days in presence of water-miscible organic solvents such as alcohols, glycols, pyridine, acetonitrile, dimethyl formamide, or dimethyl sulfoxide) [Shabtai 1992]; 50 °C (50 min, 50% remaining activity) [Finkelstein 1970]; 60 °C (3 min, 50% remaining activity) [Finkelstein 1970]; 60 °C (half-life is 17.5 min) [Gilbert 1991]; 100 °C (inactivation) [Jaeger 1991]; 37 °C (stable up to) [Ogino 2004]; 45 °C (inactivation above) [Ogino 2004]; 60 °C (15 min, purified native enzyme, 75% remaining activity) [Karadzic 2006]; 70 °C (15 min, purified native enzyme, 30% remaining activity) [Karadzic 2006]; 80 °C (complete inactivation within 10 min) [Karadzic 2006]; Ca2+ increases the thermostability of both extracellular isozymes at 40-50°C [Saeed 2005]; 70 °C (60 min, extracellular isozyme 1 retains 47.7% activity, while extracellular isozyme 2 retains 36.7% activity) [Saeed 2005]; 25-50 °C [Gaur 2008b]
Stability in Pseudomonas aeruginosa: stable only in presence of detergents [Stuer 1986]; lyophilization of the crude enzyme leads to only slight loss of activity [Finkelstein 1970]; the purified enzyme is very stable to freezing and thawing [Gilbert 1991]; purified recombinant enzyme, 30°C, pH 8.0, half-life is 12.3 days [Ogino 2004]; the synthesis of butyl acetate in heptane decreases from 98.2% to 87.4% after 5 cycles in reuse of the immobilized lipase [Peng 2011]
Storage in Pseudomonas aeruginosa: -20°C, crude enzyme, stable for at least one month with repeated freezing and thawing [Finkelstein 1970]; 22°C, room temperature, the crude enzyme is stable for a few hours [Finkelstein 1970]; 4°C, overnight, loss of 60% activity [Finkelstein 1970]; purified recombinant enzyme, 30°C, pH 8.0, half-life is 12.3 days [Ogino 2004]
Organic solvents in Pseudomonas aeruginosa: dimethyl formamide (the purified enzyme is stable for over 30 days at 20-55°C in presence of water-miscible organic solvents such as alcohols, glycols, pyridine, acetonitrile, dimethyl formamide, or dimethyl sulfoxide) [Shabtai 1992]; dimethyl sulfoxide (the purified enzyme is stable for over 30 days at 20-55°C in presence of water-miscible organic solvents such as alcohols, glycols, pyridine, acetonitrile, dimethyl formamide, or dimethyl sulfoxide) [Shabtai 1992]; the purified enzyme is stable for over 30 days at 20-55°C in presence of water-miscible organic solvents such as alcohols, glycols, pyridine, acetonitrile, dimethyl formamide, or dimethylsulfoxide [Shabtai 1992]; Pyridine (the purified enzyme is stable for over 30 days at 20-55°C in presence of water-miscible organic solvents such as alcohols, glycols, pyridine, acetonitrile, dimethyl formamide, or dimethylsulfoxide) [Shabtai 1992]; 1,4-butanediol (half-life is 7.4 days) [Ogino 2004]; 1,5-pentanediol (half-life is 0.19 days) [Ogino 2004]; cyclohexane (half-life is 0.48 days) [Ogino 2004]; dimethyl sulfoxide (half-life is 3.4 days) [Ogino 2004]; Ethanol (half-life is 0.20 days) [Ogino 2004]; Ethylene glycol (half-life is 84.6 days) [Ogino 2004]; Glycerol (half-life is 37 days) [Ogino 2004]; Methanol (half-life is 0.29 days) [Ogino 2004]; strain LST-03 is organic solvent-tolerant, overview [Ogino 2004]; N,N-dimethylformamide (half-life is 7.9 days) [Ogino 2004]; n-decane (half-life is 0.40 days) [Ogino 2004]; n-heptane (half-life is 7.9 days) [Ogino 2004]; n-hexane (half-life is 7.7 days) [Ogino 2004]; n-octane (half-life is 9.2 days) [Ogino 2004]; tert-Butanol (half-life is 0.17 days) [Ogino 2004]; toluene (half-life is 0.37 days) [Ogino 2004]; Acetone (at 25% v/v, 30°C, 95% remaining activity after 24 h, 33% after 48 h) [Karadzic 2006]; Butanol (at 25% v/v, 30°C, 10% remaining activity after 48 h) [Karadzic 2006]; chloroform (at 25% v/v, 30°C, 130% activity after 24 h, 140% after 48 h) [Karadzic 2006]; dimethylformamide (at 25% v/v, 30°C, 120% activity after 24 h, 110% after 48 h, 100% remaining activity after 30 min at 50°C) [Karadzic 2006]; Ethanol (at 25% v/v, 30°C, 90% remaining activity after 24 h, 17% after 48 h, 55% remaining activity after 10 min at 50°C) [Karadzic 2006]; ethyl methyl ketone (75% remaining activity after 10 min at 50°C) [Karadzic 2006]; hexane (at 25% v/v, 30°C, 100% remaining activity after 24 h, 64% after 48 h, 100% reaming activity after 15 min at 60°C, 50% reamining activity after 30 min at 60°C) [Karadzic 2006]
Organic solvents in Pseudomonas aeruginosa: isopropanol (at 25% v/v, 30°C, 65% remaining activity after 24 h, 16% after 48 h) [Karadzic 2006]; Methanol (at 25% v/v, 30°C, 80% remaining activity after 24 h, 42% after 48 h, 100% remaining activity after 10 min at 50°C) [Karadzic 2006]; lipases maintain activity and selectivity in organic solvents [Saminathan 2008]; Brij 35 (121% relative activity after 5 h at 25% (v/v)) [Gaur 2008b]; the enzyme activity is not significantly affected by dimethylsulfonyloxide, isopropanol, ethanol, methanol, benzene, toluene, xylene, cyclohexane, hexane, n-heptane, isooctane, decane, and tetradecane [Gaur 2008b]; Tween 80 (124% relative activity after 5 h at 25% (v/v)) [Gaur 2008b]; heptane (the recombinant lipase shows stability in the presence of heptane) [Peng 2011]
Crystal structure in Pseudomonas aeruginosa: purified recombinant enzyme in open conformation through complexion by inhibitor Rc-(Rp,Sp)-1,2-dioctylcarbamoyl-glycero-3-O-(4-nitrophenyl) octylphosphonate, sitting drop vapour diffusion method, room temperature, 5 mg/ml protein in10 mM Tris-HCl, pH 8.0, 1% beta-octylpyranoside, equilibration against precipitation solution containing 25% 2-methyl-2,4-pentanediol, 20 mM CaCl2, 100 mM citrate, pH 5.6, several months, X-ray structure determination and analysis at 2.54 A resolution, structure scheme and modelling [Nardini 2000]
Cloning in Pseudomonas aeruginosa: strain IGB83, cloning and functional expression in Xanthomonas campestris, secretion of the recombinant enzyme to the medium, expression of the enzyme also in Escherichia coli as His-tagged protein, secretion to the medium [Sharma 2001]; gene lip, chromosomal mapping, DNA sequence determination and analysis, expression in Escherichia coli strains SK 1108 and JM109, the latter deficient in extracellular lipase [Wohlfarth 1988]; gene lip3, shotgun cloning, construction of a genomic library, DNA and amino acid sequence determination and analysis, expression in Escherichia coli strain JM109 [Ogino 2004]; gene lip9, DNA and amino acid sequence determination and analysis, overexpression in Escherichia coli strain BL21(DE3) inclusion bodies, subcloning in Escherichia coli strain JM109 [Ogino 2007]; subcloning in Escherichia coli strains DH5alpha and JM109, expression of wild-type and mutant enzymes in Pseudomonas aeruginosa strain PAO1162 [Fujii 2005]; overexpression of wild-type enzymes, and mutant LipA and LipH mutant 1H8 in Escherichia coli strain BL21(DE3) in inclusion bodies, subcloning in Escherichia coli strain DH5alpha, expression of mutant enzymes in Pseudomonase aeruginosa strains PABS1 and PABST7.1 [Hausmann 2008]; co-expression of CS-2 lipase and its cognate foldase in Escherichia coli BL21(DE3) cells [Peng 2011]
Purification in Pseudomonas aeruginosa: from strain MB5001 in a 3-step procedure, from strain F-111 to homogeneity, 518fold from strain KKA-5 to homogeneity [Sharma 2001]; native extracellular enzyme from culture supernatant by acetone precipitation and hydrophobic interaction chromatography [Shabtai 1992]; extracellular enzyme by chromatographical isoelectric focusing [Jaeger 1992]; extracellular enzyme 35fold from culture medium by gel filtration and disc electrophoresis [Finkelstein 1970]; from medium of a Tween 80-limited culture, by anion exchange chromatography and gel filtration [Gilbert 1991]; from medium by gel filtration [Jaeger 1991]; recombinant enzyme from Escherichia coli strain JM109 by acetone fractionation, ion exchange and hydrophobic interaction chromatography to homogeneity [Ogino 2004]; recombinant enzyme, after solubilization from inclusion bodies, by ammonium sulfate fractionation, anion exchange and hydrophobic interaction chromatography, and gel filtration to homogeneity [Ogino 2007]; native enzyme 12.5fold from culture broth by ammonium sulfate fractionation, hydrophobic interaction chromatography, dialysis, and gel filtration to homogeneity [Karadzic 2006]; two native extracellular isozymes from strain Ps-x by ammonium sulfate fractionation, and anion and cation exchange chromatography, extracellular isozyme 1 is purified 6.36fold, and extracellular isozyme 2 is purified 14.76fold [Saeed 2005]; native extracellular enzyme 21fold from the culture supernatant by acetone precipitation, anion exchange chromatography and gel filtration [Singh 2007]; method development for a modified blue native polyacrylamide gel electrophoresis protocol that can overcome aggregation of lipases seen in native PAGE and solve the functional enzyme, overview [Saminathan 2008]; recombinant wild-type LipA and LipH mutant 1H8 from Escherichia coli strain BL21(DE3) solubilized inclusion bodies by [Hausmann 2008]; ultrafiltration and Sephadex G-100 gel filtration [Gaur 2008b]; nickel affinity column chromatography [Peng 2011]
Renaturation in Pseudomonas aeruginosa: recombinant enzyme from Escherichia coli inclusion bodies by 20 mM Tris-HCl buffer, pH 8.0, and 5.3 M urea, followed by a 100fold dilution [Ogino 2007]; recombinant wild-type LipA and LipH mutant 1H8 from Escherichia coli strain BL21(DE3) inclusion bodies, denaturation by treatment for 1 h at 37°C with 100 mM Tris-HCl, pH 8.0, 8 M urea, followed by in vitro refolding to enzymatic activity performed for 3 h by adding equimolar ratios of LipH and sudden 10fold dilution in a buffer containing 50 mM Tris-HCl, pH 8.0, 3.5 mM CaCl2, 0.7 mM laurylmaltoside and 45% v/v glycerol [Hausmann 2008]
Application in Pseudomonas aeruginosa: synthesis (enantioselective hydrolysis of chiral esters) [Sharma 2001]; biotechnology (the alkaline lipase is stable and active in organic solvents and a water-restricted environment and has a great potential as a biotechnological tool e.g. in organosynthetic reactions in water-restricted medium or in control and prevention of metalworking fluid putrification in the metal industry) [Karadzic 2006]; synthesis (lipases maintain activity and selectivity in organic solvents, which has enabled their wide use as biocatalysts finding applications in food, dairy, detergent, and pharmaceutical industries) [Saminathan 2008]; synthesis (lipases constitute one of the most important groups of biocatalysts due to their ability to catalyze three different kinds of reactions viz. hydrolysis, esterification, and transesterification with unique chemo-, regio-, and enantiospecific selectivity. Lipase-based processes are employed for oil/fat processing, synthesis of industrially important oleochemicals, enantiopure pharmaceuticals, agrochemicals, flavor esters, structured lipids, and biodiesel production) [Gaur 2008a]
Names used in Pseudomonas aeruginosa: lipase [Jไger 1995, Sharma 2001, Shabtai 1992, Jaeger 1992, Finkelstein 1970, Jaeger 1993, Nardini 2000, Wohlfarth 1988, Gilbert 1992, Jaeger 1991, Ogino 2004, Duong 1994, Cherukuvada 2005, Fujii 2005, Saminathan 2008, Gaur 2008a, Hausmann 2008, Gaur 2008b]; extracellular lipase [Jaeger 1992, Gilbert 1991, Jaeger 1991, Saeed 2005]; triacylglycerol acylhydrolase [Jaeger 1992]; glycerol ester hydrolase [Finkelstein 1970]; the enzyme belongs to the family 1.1 of bacterial lipases [Nardini 2000]; Lip9 [Ogino 2007]; LST-03 lipase [Ogino 2007]; organic solvent-stable lipase [Ogino 2007]; alkaline lipase [Karadzic 2006]; lipase I [Saeed 2005]; lipase II [Saeed 2005]; enantiospecific lipase [Singh 2007]; PseA [Gaur 2008a]; LipA [Hausmann 2008]; LipH [Hausmann 2008]; CS-2 lipase [Peng 2011]

Protein in Homo sapiens: studied in [Augustin 1978, Busch 1990, Waterman 1998, Yang 1998, Lowe 1997, Maruyama 2003, Alam 2002, Haiker 2004, Dolinsky 2004, Freie 2006, Gilham 2005, Yamada 2007, Jocken 2008, Griffon 2006, Eydoux 2007, Colin 2008, Schweiger 2008, Imamura 2008, Watt 2009, Chatterjee 2009, Zimmermann 2009, Xie 2014, Aloulou 2014]; chimeric lipase from lipoprotein lipase and hepatic lipase [Dichek 1993]; gastric lipase [Miled 2003]; digestive lipases HPL and HGL, healthy male and female humans [Carriere 2000]; 55 hyperlipidemic japanese men [Kobayashi 2005]; three bifunctional isozymes [Jenkins 2004]; ATGL gene PNPLA2 [Zechner 2009]; healthy persons and hypercholesterolemic patients [Rouhani 2008]; PNLIP (P16233) [Chen 2012]
Reaction and mechanism in Homo sapiens: triacylglycerol + H2O = diacylglycerol + a carboxylate (catalytic serine residue, deeply buried under a domain called the extrusion domain, which is composed of a cap and a lid segmentof 58 amino acids, catalytic reaction mechanism) [Miled 2003]; triacylglycerol + H2O = diacylglycerol + a carboxylate (the catalytic triad consists of Ser, His, and Asp residues, as for serine proteases) [Maruyama 2003]; triacylglycerol + H2O = diacylglycerol + a carboxylate (active site structure, reaction mechanism) [Dolinsky 2004]
Natural substrates and products in Homo sapiens: regulation of gene expression [Busch 1990]; measurement of in vivo enzyme activities by use of a liquid lipid containing test meal, determination of free fatty acids [Carriere 2000]; 4-nitrophenyl laurate + H2O -> 4-nitrophenol + laurate (recombinant enzyme in Sf9 cells) [Alam 2002]; the enzyme mobilizes stored triacylglycerols some of which is used for very-low-density lipoprotein assembly in the liver [Alam 2002]; the enzyme is involved in basal lipolysis of storage triacylglycerides, and hormonally as well as developmentally regulated, physiological functions, role in apoB-containing lipoprotein assembly in the endoplasmic reticulum, overview [Dolinsky 2004]; the enzyme catalyzes the hydrolysis of triacylglycries into IDL and HDl, no co-linearitiy between insulin sensitivity and adiponectin as well as insulin sensitivity and enzyme activity, overview [Kobayashi 2005]; the enzyme participates in VLDL assembly in endoplasmic reticulum without utilizing VLDL lipids as substrates [Gilham 2005]; triacylglycerol + H2O -> diacylglycerol + a carboxylate (ATGL plays a pivotal role for ATGL in intramuscular fatty acid handling, lipid storage and breakdown, overview, disturbances in skeletal muscle lipid turnover and lipolysis lead to accumulation of triacylglycerol and lipid intermediates in skeletal muscle, which plays an important role in the etiology of insulin resistance and type 2 diabetes mellitus) [Jocken 2008]; triacylglycerol + H2O -> diacylglycerol + a carboxylate (endothelial lipase plays a central role in plasma lipoprotein metabolism) [Griffon 2006]; adipose TG lipase, ATGL, and hormone sensitive lipase, HSL, regulate lipolysis in a serial manner, with ATGL cleaving the first fatty acid and HSL the second fatty acid of triacylglycerol, lipolysis control, detailed overview [Watt 2009]; ATGL selectively performs the first step in triacylglyceride hydrolysis resulting in the formation of diacylglyceride and free fatty acid. The specific activity against triacylglycerided is more than 10fold higher than against diacylglyceride, and the enzyme shows essentially no hydrolytic activity when other lipid substrates are used such as cholesteryl esters or retinyl esters. Molecular mechanisms that regulate ATGL activity, detailed overview [Zimmermann 2009]; structure, function, and regulation of ATGL and HSL, overview [Zechner 2009]; triacylglycerol + H2O -> diacylglycerol + a carboxylate [Xie 2014, Aloulou 2014]
Substrates and products in Homo sapiens: tributyrin + H2O -> butyric acid + ? [Dichek 1993, Yang 1998]; trioleoylglycerol + H2O -> oleic acid + ? [Waterman 1998, Yang 1998]; trioctanoin + H2O -> octanoic acid + ? [Yang 1998]; triolein + H2O -> diolein + oleate [Miled 2003, Kobayashi 2005, Jenkins 2004, Freie 2006, Griffon 2006, Eydoux 2007, Schweiger 2008]; enzyme does not possess protease activity and does not hydrolyze peptide bonds, no activity with N-benzoyl-L-tyrosine 4-nitroanilide [Maruyama 2003]; tributyrin + H2O -> dibutyrin + butyrate [Maruyama 2003, Freie 2006, Eydoux 2007, Colin 2008]; tributyrin + H2O -> dibutyrin + butyrate (nonphysiologic substrate) [Carriere 2000]; 4-nitrophenyl laurate + H2O -> 4-nitrophenol + laurate [Alam 2002, Gilham 2005]; the inactive enzyme mutant S152G binds to tricaprylin in a water emulsion interface competiting with the active enzyme hydrolyzing the substrate, overview [Haiker 2004]; tricaprylin + H2O -> dicaprylin + caprylate [Haiker 2004, Freie 2006]; triolein + H2O -> diolein + oleate (substrate is an olive oil/gum arabic emulsion containing radiolabeled triolein in presence of bile acids and lecithin at rate-limiting concentrations, rapid exchange of the enzyme between two different triacylglycerol droplets measured by a non-exchanging enzyme inhibitor orlistat in one of the droplets) [Haiker 2004]; the phospholipase A2 isozymes also show triacylglycerol lipase activity and acylglycerol transacylase activity [Jenkins 2004]; Val407 and Ile408 in the beta5'-loop are required for interaction of the enzyme with the colipase in presence of bile salt micelles, overview [Freie 2006]; substrate specificity of recombinant wild-type and mutant enzymes, overview [Gilham 2005]; 2,3-dibutyrylthio-1-propyl oleate + H2O -> 2,3-dibutyrylthiopropyl alcohol + oleate (chromogenic detection using 5,5'-dithio-bis-(2-nitrobenzoic acid) as chromogen or the 6-methylresorufin ester of 1-O,2-dilauryl-rac-glycero-3-glutaric acid, substrate synthesis, assay development, optimization, and method comparison, overview) [Yamada 2007]; triacylglycerol + H2O -> diacylglycerol + a carboxylate (the endothelial lipase is more active as a phospholipase than as a triacylglyceride lipase) [Griffon 2006]; the enzyme also shows phospholipase A1 activity, EC 3.1.1.32, galactolipase activity, EC 3.1.1.26, and acylglycerol lipase activity, EC 3.1.1.23, overview [Eydoux 2007]; olive oil + H2O -> ? [Eydoux 2007, Aloulou 2014]; trioctanoin + H2O -> dioctanoin + octanoate [Eydoux 2007]
Substrates and products in Homo sapiens: diolein + H2O -> monoolein + oleate [Imamura 2008]; ATGLalso possesses phospholipase and transacylase activity [Zimmermann 2009]; ATGL binds to the pigment epithelium derived factor [Zechner 2009]; L-alpha-phosphatidylcholine + H2O -> ? [Aloulou 2014]; tributyrin + H2O -> ? [Aloulou 2014]
Cofactors in Homo sapiens: Colipase (specific cofactor of pancreatic lipase) [Carriere 2000]; Colipase (required) [Yamada 2007]
Metals and ions in Homo sapiens: NaCl [Kobayashi 2005]; Mg2+ [Yamada 2007]; Ca2+ (activates the phospholipase A1 activity of the enzyme, overview) [Eydoux 2007]
Activators (+) in Homo sapiens: Colipase (required) [Yang 1998]; Colipase (cofactor) [Lowe 1997]; Colipase (colipase has a function in lipolysis in addition to anchoring lipase to an interface, probably this function is to stabilize the lid domain of lipase in the open conformation, thereby facilitating lipolysis) [Lowe 1997]; bile salt (pancreatic lipase, stimulation) [Carriere 2000]; Colipase [Eydoux 2007]; sodium taurodeoxycholate [Eydoux 2007]; CGI-58 (the enzyme requires the activator protein (or ABHD5) for full enzymatic activity) [Schweiger 2008]; CGI-58 (a ATGL activator protein, located on the surface of lipid droplets, requires interaction with perilipin A for activation of ATGL. After beta-adrenergic stimulation, CGI-58 disperses into the cytoplasm within min, which appears to be due to phosphorylation of perilipin A. Phosphorylation at Ser517 of perilipin A is mandatory for stimulated lipolysis) [Watt 2009]; dilinoleoylphosphatidylcholine (promotes hepatic lipase liberation from cell surface proteoglycans) [Chatterjee 2009]; heparin (HDL, acts much like heparin to liberate hepatic lipase from cell surface proteoglycans and stimulate triglyceride clearance) [Chatterjee 2009]; high-density lipoprotein (HDL, acts much like heparin to liberate hepatic lipase from cell surface proteoglycans and stimulate triglyceride clearance) [Chatterjee 2009]; CGI-58 (ATGL binds to CGI-58, and ATGL activity is strongly stimulated, about 5fold, by an activator protein annotated as alpha/beta hydrolase domain containing protein 5, ABHD5, also known as comparative gene identification-58, CGI-58. Phosphorylation of perilipin interferes with CGI-58 interaction in vitro and in vivo) [Zimmermann 2009]; perilipin A (phosphorylation of perilipin specifically at serine 517 by protein kinase A is essential for ATGL activation, overview) [Zimmermann 2009]; CGI-58 (ATGL activity is greatly enhanced by the protein annotated as alpha/beta hydrolase domain-containing protein 5, ABHD5, or comparative gene identification-58, CGI-58. CGI-58 does not affect HSL enzyme activity) [Zechner 2009]; HDL (HDL is able to displace cell surface-bound hepatic lipase and stimulate vascular triglyceride hydrolysis, much like heparin. HDL fractions from hyperlipidemic patients are unable to displace HL from the cell surface) [Rouhani 2008]; heparin (heparin promotes the displacement of hepatic lipase and lipoprotein lipase from the liver and vascular endothelium and stimulates lipolytic activity and plasma triglyceride clearance) [Rouhani 2008]
Inhibitors (-) in Homo sapiens: Bile salts [Yang 1998]; orlistat [Haiker 2004, Chen 2012]; sodium taurodeoxycholate [Colin 2008]; changes in HDL cholesteryl ester and fatty acid content have no effect on hepatic lipase displacement, increases in HDL phospholipid and TG content significantly inhibit hepatic lipase displacement [Rouhani 2008]; 2-hexadecenoic acid [Chen 2012]; aurantiamide [Chen 2012]; cnidiadin [Chen 2012]
KM in Homo sapiens: kinetics of beta5'-loop-mediated interaction of the enzyme with the colipase, overview [Freie 2006]
Specific activity in Homo sapiens: 51.1 µmol/min/mg [Augustin 1978]; 7895 µmol/min/mg [Yang 1998]; 0.08 µmol/min/mg (purified recombinant mutant enzyme lacking the cap domain, substrate triolein) [Miled 2003]; 0.5 µmol/min/mg (purified recombinant mutant enzyme lacking the lid domain, substrate triolein) [Miled 2003]; 30 µmol/min/mg (purified recombinant wild-type enzyme, substrate triolein) [Miled 2003]; 15 µmol/min/mg (purified pancreatic lipase, solid meal) [Carriere 2000]; 32 µmol/min/mg (purified gastric lipase, liquid test meal) [Carriere 2000]; 34 µmol/min/mg (purified gastric lipase, solid test meal) [Carriere 2000]; 43 µmol/min/mg (purified pancreatic lipase, liquid meal) [Carriere 2000]; 1300 µmol/min/mg (purified gastric lipase, substrate tributyrin) [Carriere 2000]; 8000 µmol/min/mg (purified pancreaic lipase, substrate tributyrin) [Carriere 2000]; 3900 µmol/min/mg (purified recombinant wild-type enzyme) [Freie 2006]; chromogenic detection using 5,5'-dithio-bis-(2-nitrobenzoic acid) as chromogen or the 6-methylresorufin ester of 1-O,2-dilauryl-rac-glycero-3-glutaric acid, substrate synthesis, assay development, optimization, and method comparison, overview [Yamada 2007]; activities of wild-type and mutant enzymes, overview [Griffon 2006]; 550 µmol/min/mg (purified recombinant enzyme in presence of colipase at pH 8.8) [Eydoux 2007]

References:
[Stuer 1986] Stuer, W.; Jaeger, K.E.; Winkler, U.K. Purification of extracellular lipase from Pseudomonas aeruginosa (1986), J. Bacteriol., 168, 1070-1074.
[Augustin 1978] Augustin, J.; Freeze, H.; Tejada, P.; Brown, W.V. A comparison of molecular properties of hepatic triglyceride lipase and lipoprotein lipase from human post-heparin plasma (1978), J. Biol. Chem., 253, 2912-2920.
[Busch 1990] Busch, S.J.; Barnhart, R.L.; Martin, G.A.; Flanagan, M.A.; Jackson, R.L. Differential regulation of hepatic triglyceride lipase and 3-hydroxy-3-methylglutaryl-CoA reductase gene expression in a human hepatoma cell line, HepG2 (1990), J. Biol. Chem., 265, 22474-22479.
[Dichek 1993] Dichek, H.L.; Parrott, C.; Ronan, R.; Brunzell, J.D.; Brewer, H.B.; Santamarina-Fojo, S. Functional characterization of a chimeric lipase genetically engineered from human lipoprotein lipase and human hepatic lipase (1993), J. Lipid Res., 34, 1393-1401.
[Waterman 1998] Waterman, I.J.; Emmison, N.; Dutta-Roy, A.K. Characterisation of triacylglycerol hydrolase activities in human placenta (1998), Biochim. Biophys. Acta, 1394, 169-174.
[Yang 1998] Yang, Y.; Lowe, M.E. Human pancreatic triglyceride lipase expressed in yeast cells: purification and characterization (1998), Protein Expr. Purif., 13, 36-40.
[Lowe 1997] Lowe, M.E. Colipase stabilizes the lid domain of pancreatic triglyceride lipase (1997), J. Biol. Chem., 272, 9-12.
[Jไger 1995] Jไger, K.E.; Steinbuechel, A.; Jendrossek, D. Substrate specificities of bacterial polyhydroxyalkanoate depolymerases and lipases: bacterial lipases hydolyze poly(omega-hydroxyalkanoates) (1995), Appl. Environ. Microbiol., 61, 3113-3118.
[Sharma 2001] Sharma, R.; Chisti, Y.; Banerjee, U.C. Production, purification, characterization, and applications of lipases (2001), Biotechnol. Adv., 19, 627-662.
[Miled 2003] Miled, N.; Bussetta, C.; De Caro, A.; Riviere, M.; Berti, L.; Canaan, S. Importance of the lid and cap domains for the catalytic activity of gastric lipases (2003), Comp. Biochem. Physiol. B, 136B, 131-138.
[Maruyama 2003] Maruyama, T.; Nakajima, M.; Kondo, H.; Kawasaki, K.; Seki, M.; Goto, M. Can lipases hydrolyze a peptide bond? (2003), Enzyme Microb. Technol., 32, 655-657.
[Carriere 2000] Carriere, F.; Renou, C.; Lopez, V.; De Caro, J.; Ferrato, F.; Lengsfeld, H.; De Caro, A.; Laugier, R.; Verger, R. The specific activities of human digestive lipases measured from the in vivo and in vitro lipolysis of test meals (2000), Gastroenterology, 119, 949-960.
[Alam 2002] Alam, M.; Ho, S.; Vance, D.E.; Lehner, R. Heterologous expression, purification, and characterization of human triacylglycerol hydrolase (2002), Protein Expr. Purif., 24, 33-42.
[Shabtai 1992] Shabtai, Y.; Daya-Mishne, N. Production, purification, and properties of a lipase from a bacterium (Pseudomonas aeruginosa YS-7) capable of growing in water-restricted environments (1992), Appl. Environ. Microbiol., 58, 174-180.
[Jaeger 1992] Jaeger, K.E.; Adrian, F.J.; Meyer, H.E.; Hancock, R.E.W.; Winkler, U.K. Extracellular lipase from Pseudomonas aeruginosa is an amphiphilic protein (1992), Biochim. Biophys. Acta, 1120, 315-321.
[Haiker 2004] Haiker, H.; Lengsfeld, H.; Hadvary, P.; Carriere, F. Rapid exchange of pancreatic lipase between triacylglycerol droplets (2004), Biochim. Biophys. Acta, 1682, 72-79.
[Finkelstein 1970] Finkelstein, A.E.; Strawich, E.S.; Sonnino, S. Characterization and partial purification of a lipase from Pseudomonas aeruginosa (1970), Biochim. Biophys. Acta, 206, 380-391.
[Dolinsky 2004] Dolinsky, V.W.; Gilham, D.; Alam, M.; Vance, D.E.; Lehner, R. Triacylglycerol hydrolase: role in intracellular lipid metabolism (2004), Cell. Mol. Life Sci., 61, 1633-1651.
[Jaeger 1993] Jaeger, K.E.; Ransac, S.; Koch, H.B.; Ferrato, F.; Dijkstra, B.W. Topological characterization and modeling of the 3D structure of lipase from Pseudomonas aeruginosa (1993), FEBS Lett., 332, 143-149.
[Kobayashi 2005] Kobayashi, J.; Kusunoki, M.; Murase, Y.; Kawashiri, M.; Higashikata, T.; Miwa, K.; Katsuda, S.; Takata, M.; Asano, A.; Nohara, A.; Inazu, A.; Mabuchi, H. Relationship of lipoprotein lipase and hepatic triacylglycerol lipase activity to serum adiponectin levels in Japanese hyperlipidemic men (2005), Horm. Metab. Res., 37, 505-509.
[Nardini 2000] Nardini, M.; Lang, D.A.; Liebeton, K.; Jaeger, K.E.; Dijkstra, B.W. Crystal structure of Pseudomonas aeruginosa lipase in the open conformation. The prototype for family 1.1 of bacterial lipases (2000), J. Biol. Chem., 275, 31219-31225.
[Jenkins 2004] Jenkins, C.M.; Mancuso, D.J.; Yan, W.; Sims, H.F.; Gibson, B.; Gross, R.W. Identification, cloning, expression, and purification of three novel human calcium-independent phospholipase A2 family members possessing triacylglycerol lipase and acylglycerol transacylase activities (2004), J. Biol. Chem., 279, 48968-48975.
[Freie 2006] Freie, A.B.; Ferrato, F.; Carriere, F.; Lowe, M.E. Val-407 and Ile-408 in the beta5'-loop of pancreatic lipase mediate lipase-colipase interactions in the presence of bile salt micelles (2006), J. Biol. Chem., 281, 7793-7800.
[Wohlfarth 1988] Wohlfarth, S.; Winkler, U.K. Chromosomal mapping and cloning of the lipase gene of Pseudomonas aeruginosa (1988), J. Gen. Microbiol., 134, 433-440.
[Gilbert 1992] Gilbert, E.J.; Drozd, J.W.; Jones, C.W. Physiological regulation and optimization of lipase activity in Pseudomonas aeruginosa EF2 (1992), J. Gen. Microbiol., 137, 2215-2221.
[Gilbert 1991] Gilbert, E.J.; Cornish, A.; Jones, C.W. Purification and properties of extracellular lipase from Pseudomonas aeruginosa EF2 (1991), J. Gen. Microbiol., 137, 2223-2229.
[Jaeger 1991] Jaeger, K.E.; Kharazmi, A.; Hoiby, N. Extracellular lipase of Pseudomonas aeruginosa: biochemical characterization and effect on human neutrophil and monocyte function in vitro (1991), Microb. Pathog., 10, 173-182.
[Gilham 2005] Gilham, D.; Alam, M.; Gao, W.; Vance, D.E.; Lehner, R. Triacylglycerol hydrolase is localized to the endoplasmic reticulum by an unusual retrieval sequence where it participates in VLDL assembly without utilizing VLDL lipids as substrates (2005), Mol. Biol. Cell, 16, 984-996.
[Ogino 2004] Ogino, H.; Hiroshima, S.; Hirose, S.; Yasuda, M.; Ishimi, K.; Ishikawa, H. Cloning, expression and characterization of a lipase gene (lip3) from Pseudomonas aeruginosa LST-03 (2004), Mol. Genet. Genomics, 271, 189-196.
[Duong 1994] Duong, F.; Soscia, C.; Lazdunski, A.; Murgier, M. The Pseudomonas fluorescens lipase has a C-terminal secretion signal and is secreted by a three-component bacterial ABC-exporter system (1994), Mol. Microbiol., 11, 1117-1126.
[Yamada 2007] Yamada, M.; Fujita, T. New procedure for the measurement of pancreatic lipase activity in human serum using a thioester substrate (2007), Clin. Chim. Acta, 383, 85-90.
[Ogino 2007] Ogino, H.; Katou, Y.; Akagi, R.; Mimitsuka, T.; Hiroshima, S.; Gemba, Y.; Doukyu, N.; Yasuda, M.; Ishimi, K.; Ishikawa, H. Cloning and expression of gene, and activation of an organic solvent-stable lipase from Pseudomonas aeruginosa LST-03 (2007), Extremophiles, 11, 809-817.
[Jocken 2008] Jocken, J.W.; Smit, E.; Goossens, G.H.; Essers, Y.P.; van Baak, M.A.; Mensink, M.; Saris, W.H.; Blaak, E.E. Adipose triglyceride lipase (ATGL) expression in human skeletal muscle is type I (oxidative) fiber specific (2008), Histochem. Cell Biol., 129, 535-538.
[Karadzic 2006] Karadzic, I.; Masui, A.; Zivkovic, L.I.; Fujiwara, N. Purification and characterization of an alkaline lipase from Pseudomonas aeruginosa isolated from putrid mineral cutting oil as component of metalworking fluid (2006), J. Biosci. Bioeng., 102, 82-89.
[Griffon 2006] Griffon, N.; Budreck, E.C.; Long, C.J.; Broedl, U.C.; Marchadier, D.H.; Glick, J.M.; Rader, D.J. Substrate specificity of lipoprotein lipase and endothelial lipase: studies of lid chimeras (2006), J. Lipid Res., 47, 1803-1811.
[Eydoux 2007] Eydoux, C.; De Caro, J.; Ferrato, F.; Boullanger, P.; Lafont, D.; Laugier, R.; Carriere, F.; De Caro, A. Further biochemical characterization of human pancreatic lipase-related protein 2 expressed in yeast cells (2007), J. Lipid Res., 48, 1539-1549.
[Cherukuvada 2005] Cherukuvada, S.L.; Seshasayee, A.S.; Raghunathan, K.; Anishetty, S.; Pennathur, G. Evidence of a double-lid movement in Pseudomonas aeruginosa lipase: insights from molecular dynamics simulations (2005), PLoS Comput. Biol., 1, e28.
[Saeed 2005] Saeed, H.M.; Zaghloul, T.I.; Khalil, A.I.; Abdelbaeth, M.T. Purification and characterization of two extracellular lipases from Pseudomonas aeruginosa Ps-x (2005), Pol. J. Microbiol., 54, 233-240.
[Singh 2007] Singh, S.; Banerjee, U.C. Purification and characterization of trans-3-(4-methoxyphenyl) glycidic acid methyl ester hydrolyzing lipase from Pseudomonas aeruginosa (2007), Process Biochem., 42, 1063-1068.
[Fujii 2005] Fujii, R.; Nakagawa, Y.; Hiratake, J.; Sogabe, A.; Sakata, K. Directed evolution of Pseudomonas aeruginosa lipase for improved amide-hydrolyzing activity (2005), Protein Eng. Des. Sel., 18, 93-101.
[Saminathan 2008] Saminathan, M.; Muthukumaresan, K.T.; Rengarajan, S.; Muthukrishnan, N.; Gautam, P. Blue native electrophoresis study on lipases (2008), Anal. Biochem., 377, 270-271.
[Gaur 2008a] Gaur, R.; Gupta, G.N.; Vamsikrishnan, M.; Khare, S.K. Protein-coated microcrystals of Pseudomonas aeruginosa PseA lipase (2008), Appl. Biochem. Biotechnol., 151, 160-166.
[Colin 2008] Colin, D.Y.; Deprez-Beauclair, P.; Allouche, M.; Brasseur, R.; Kerfelec, B. Exploring the active site cavity of human pancreatic lipase (2008), Biochem. Biophys. Res. Commun., 370, 394-398.
[Hausmann 2008] Hausmann, S.; Wilhelm, S.; Jaeger, K.E.; Rosenau, F. Catalytic mechanism of C-di-GMP specific phosphodiesterase: a study of the EAL domain-containing RocR from Pseudomonas aeruginosa (2008), FEMS Microbiol. Lett., 282, 65-72.
[Schweiger 2008] Schweiger, M.; Schoiswohl, G.; Lass, A.; Radner, F.P.; Haemmerle, G.; Malli, R.; Graier, W.; Cornaciu, I.; Oberer, M.; Salvayre, R.; Fischer, J.; Zechner, R.; Zimmermann, R. The C-terminal region of human adipose triglyceride lipase affects enzyme activity and lipid droplet binding (2008), J. Biol. Chem., 283, 17211-17220.
[Imamura 2008] Imamura, S.; Kobayashi, J.; Nakajima, K.; Sakasegawa, S.; Nohara, A.; Noguchi, T.; Kawashiri, M.A.; Inazu, A.; Deeb, S.S.; Mabuchi, H.; Brunzell, J.D. A novel method for measuring human lipoprotein lipase and hepatic lipase activities in postheparin plasma (2008), J. Lipid Res., 49, 1431-1437.
[Gaur 2008b] Gaur, R.; Gupta, A.; Khare, S.K. Purification and characterization of lipase from solvent tolerant Pseudomonas aeruginosa PseA (2008), Proc. Biochem., 43, 1040-1046.
[Watt 2009] Watt, M.J. Triglyceride lipases alter fuel metabolism and mitochondrial gene expression (2009), Appl. Physiol. Nutr. Metab., 34, 340-347.
[Chatterjee 2009] Chatterjee, C.; Young, E.K.; Pussegoda, K.A.; Twomey, E.E.; Pandey, N.R.; Sparks, D.L. Hepatic high-density lipoprotein secretion regulates the mobilization of cell-surface hepatic lipase (2009), Biochemistry, 48, 5994-6001.
[Zimmermann 2009] Zimmermann, R.; Lass, A.; Haemmerle, G.; Zechner, R. Fate of fat: the role of adipose triglyceride lipase in lipolysis (2009), Biochim. Biophys. Acta, 1791, 494-500.
[Zechner 2009] Zechner, R.; Kienesberger, P.C.; Haemmerle, G.; Zimmermann, R.; Lass, A. Adipose triglyceride lipase and the lipolytic catabolism of cellular fat stores (2009), J. Lipid Res., 50, 3-21.
[Rouhani 2008] Rouhani, N.; Young, E.; Chatterjee, C.; Sparks, D.L. HDL composition regulates displacement of cell surface-bound hepatic lipase (2008), Lipids, 43, 793-804.
[Peng 2011] Peng, R.; Lin, J.; Wei, D. Co-expression of an organic solvent-tolerant lipase and its cognate foldase of Pseudomonas aeruginosa CS-2 and the application of the immobilized recombinant lipase (2011), Appl. Biochem. Biotechnol., 165, 926-937.
[Xie 2014] Xie, X.; Langlais, P.; Zhang, X.; Heckmann, B.L.; Saarinen, A.M.; Mandarino, L.J.; Liu, J. Identification of a novel phosphorylation site in adipose triglyceride lipase as a regulator of lipid droplet localization (2014), Am. J. Physiol. Endocrinol. Metab., 306, E1449-E1459.
[Aloulou 2014] Aloulou, A.; Frikha, F.; Noiriel, A.; Bou Ali, M.; Abousalham, A. Kinetic and structural characterization of triacylglycerol lipases possessing phospholipase A1 activity (2014), Biochim. Biophys. Acta, 1841, 581-587.
[Chen 2012] Chen, K.Y.; Chang, S.S.; Chen, C.Y. In silico identification of potent pancreatic triacylglycerol lipase inhibitors from traditional Chinese medicine (2012), PLoS ONE, 7, e43932.